MNXR169779: reaction in the MetaNetX namespace

Reaction: an S-[(1E)-1-(hydroxyimino)-omega-(methylsulfanyl)alkyl]-L-glutathione (MNXM1088850) + H2O (WATER) = a (1E)-1-aci-nitro-omega-(methylsulfanyl)alkane (MNXM1560850) + glutathione (MNXM490899)
Not balanced or not checked.
Compounds:
- an S-[(1E)-1-(hydroxyimino)-omega-(methylsulfanyl)alkyl]-L-glutathione (MNXM1088850; rheaP:13138)
- H2O (WATER; mnx:WATER), H2O, charge 0, SMILES [H]O[H]
- a (1E)-1-aci-nitro-omega-(methylsulfanyl)alkane (MNXM1560850; rheaP:18239)
- glutathione (MNXM490899; chebi:57925), C10H16N3O6S, charge -1, SMILES [NH3+][C@@H](CCC(=O)N[C@@H](CS)C(=O)NCC(=O)[O-])C(=O)[O-]

The same reaction in each source database:
- Rhea 52000: a (1E)-1-aci-nitro-omega-(methylsulfanyl)alkane + glutathione = an S-[(1E)-1-(hydroxyimino)-omega-(methylsulfanyl)alkyl]-L-glutathione + H2O
